Compliant_bifurcating_bronchiole_compliant_alveoli_0 (Physiome JSim model)

MODEL NUMBER: 0124 MODEL NAME: Compliant_bifurcating_bronchiole_compliant_alveoli SHORT DESCRIPTION: This model represents a bifurcating compliant bronchiole with two compliant alveoli. ************************************************************************************ C O M P L I A N T B I F U R C A T I N G B R O N C H I O L E W I T H C O M P L I A N T A L V E O L I ************************************************************************************ FIGURE:
V32 Com32 | F31 R31 P31 R32 F33 R33 P33 || || |------/\/\/\/\----o----/\/\/\/\----o----/\/\/\/\----o----||-------||| P34 | | P32 || || | --- Com31 | | --- V31 | F32 | | ----- | --- Finlet R11 P12 R12 F13 | - -------/\/\/\/\----o----/\/\/\/\----o P13 Pinlet | | | | | | | | --- Com1 | V22 --- V1 | Com22 | | | F21 R21 P21 R22 F23 R23 P23 || || |F12 |------/\/\/\/\----o----/\/\/\/\----o----/\/\/\/\----o----||-------||| P24 ----- | P22 || || --- --- Com21 | - --- V21 F22 | ----- --- -
LEGEND:
|| || or ----- = Compliance || -----
o = Junction < or > = flow ----- = Ground --- -
DETAILED DESCRIPTION: This model represents a bifurcating compliant bronchiole with two compliant alveoli. The resistance offered by bronchial wall to the flow of air is represented by the resistor in the electrical circuit. The compliance of the bronchiole is represented by the capacitor. All three bronchi have separate compliances which are represented by three individual capacitors. The alveolar sac compliance is repsented by a capcitor. The alveolar sac changes its volume as a function of inlet flow or pressure.
SHORTCOMINGS/GENERAL COMMENTS: - Specific inadequacies or next level steps
KEY WORDS: Compliant bronchiole, Compliant alveoli, Compliant alveolus, Bronchiole, Alveolus, Respiratory system, respiratory mechanics, airway
REFERENCES: K. R. Lutchen and G. M. Saidel, Estimation of mechanical parameters in multicompartment models applied to normal and obstructed lungs during tidal breathing, IEEE Trans. Biomed. Eng., vol. BME-33, no. 9, pp. 878-887, Sept. 1986.
Biomechanics by Y.C. Fung (Text Book)
REVISION HISTORY: Original Author : SKabilan Date: 22/may/08 Revised by: BEJ Date:07jun11 : Update comment format


Rules and equations
- P12 = (V1 - V1_0) / Com1
- F12 = Finlet - F13
- d(V1)/dt = F12
- P21 = (V21 - V21_0) / Com21
- F22 = F21 - F23
- 0 = P21 - P22 - F23 * R22
- 0 = P22 - P23 - F23 * R23
- d(V21)/dt = F22
- P23 = (V22 - V22_0) / Com22 + P24
- d(V22)/dt = F23
- P31 = (V31 - V31_0) / Com31
- 0 = P12 - P13 - F13 * R12
- 0 = P13 - P21 - F21 * R21
- 0 = P13 - P31 - F31 * R31
- 0 = F13 - (F31 + F21)
- F32 = F31 - F33
- 0 = P31 - P32 - F33 * R32
- 0 = P32 - P33 - F33 * R33
- d(V31)/dt = F32
- P33 = (V32 - V32_0) / Com32 + P34
- d(V32)/dt = F33
- Finlet = (Pinlet - P12) / R11

Parameters
Pinlet mmHg; F23 ml/sec; F21 ml/sec; V32_0 = 0 ml; V1_0 = 0 ml; V22 ml; V21 ml; P13 mmHg; V31_0 = 0 ml; R33 = 0.045 mmHg*sec/ml; R32 = 0.045 mmHg*sec/ml; R31 = 0.045 mmHg*sec/ml
F13 ml/sec; V1 ml; Com32 = 50 ml/mmHg; Com31 = 1 ml/mmHg; P34 = 0 mmHg; P32 mmHg; Com1 = 1 ml/mmHg; R23 = 0.045 mmHg*sec/ml; R22 = 0.045 mmHg*sec/ml; R21 = 0.045 mmHg*sec/ml; V22_0 = 0 ml; F33 ml/sec
F31 ml/sec; Com22 = 50 ml/mmHg; Com21 = 1 ml/mmHg; V21_0 = 0 ml; V32 ml; P24 = 0 mmHg; V31 ml; P22 mmHg; R12 = 0.045 mmHg*sec/ml; R11 = 0.045 mmHg*sec/ml

Initial assignments
- V1 = V1_0
- V21 = V21_0
- V22 = V22_0
- V31 = V31_0
- V32 = V32_0